ZNF83 (zinc finger protein 83)
Homo sapiens, CollecTRI2

Regulator class: DNA-binding transcription factor
Content: signed links from curated resources and from text mining of abstracts (ExTRI2); counts in brackets are statements of an increase or a decrease

Repressed targets (1):
- S100A8 (S100 calcium binding protein A8): ExTRI2; PMID 33002420
